Ccl17 (MGI:MGI:1329039)
GO-CAM causal activity model. Organism: Mus musculus.

Annotated activities:
- Ccl17 has chemokine activity [author statement supported by traceable reference: PMID 9835618]
- Ccl17 has cytokine activity [author statement supported by traceable reference: PMID 9835618]
- Ccl17 acts causally upstream of or within negative regulation of myoblast differentiation [mutant phenotype: PMID 23844157]
- Ccl17 acts causally upstream of or within chemotaxis [author statement supported by traceable reference: PMID 9835618]
- Ccl17 acts causally upstream of or within signal transduction [author statement supported by traceable reference: PMID 9835618]
- Ccl17 acts causally upstream of or within cellular defense response [author statement supported by traceable reference: PMID 9835618]